iYS1720: Cell Envelope Biosynthesis (part 2 of 2)
Organism: Salmonella pan-reactome
153 reactions and 83 genes.

- ATP [cytosol] + CoA [cytosol] + H+ [periplasm] + Octadecanoate (n-C18:0) [periplasm] -> AMP [cytosol] + H+ [cytosol] + Diphosphate [cytosol] + Stearoyl-CoA (n-C18:0CoA) [cytosol]. Fatty-acid-CoA ligase (octadecanoate transport via vectoral Co-A coupling), encoded by FadD [STM1818] or YdiD [STM1350]. Rhea 51723, 51720; MetaNetX MNXR99167.
- H2O + Stearoyl-CoA (n-C18:0CoA) -> CoA + H+ + Octadecanoate (n-C18:0) in the cytosol. Fatty-acid-CoA thioesterase (octadecanoate) (EC 3.1.2.2), encoded by TesB [STM0464]. Rhea 30142, 30140; KEGG R08174; MetaNetX MNXR99133.
- ATP [cytosol] + CoA [cytosol] + H+ [periplasm] + Octadecenoate (n-C18:1) [periplasm] -> AMP [cytosol] + H+ [cytosol] + Octadecenoyl-CoA (n-C18:1CoA) [cytosol] + Diphosphate [cytosol]. Fatty-acid-CoA ligase (octadecenoate transport via vectoral Co-A coupling), encoded by FadD [STM1818] or YdiD [STM1350]. MetaNetX MNXR99173.
- H2O + Octadecenoyl-CoA (n-C18:1CoA) -> CoA + H+ + Octadecenoate (n-C18:1) in the cytosol. Fatty-acid-CoA thioesterase (octadecenoate), encoded by TesB [STM0464]. MetaNetX MNXR99134.
- ATP [cytosol] + CoA [cytosol] + H+ [periplasm] + Hexanoate (n-C6:0) [periplasm] -> AMP [cytosol] + H+ [cytosol] + Hexanoyl-CoA (n-C6:0CoA) [cytosol] + Diphosphate [cytosol]. Fatty-acid-CoA ligase (hexanoate transport via vectoral Co-A coupling), encoded by FadD [STM1818] or YdiD [STM1350]. MetaNetX MNXR99204.
- H2O + Hexanoyl-CoA (n-C6:0CoA) -> CoA + H+ + Hexanoate (n-C6:0) in the cytosol. Fatty-acid-CoA thioesterase (hexanoate), encoded by TesB [STM0464]. MetaNetX MNXR99139.
- ATP [cytosol] + CoA [cytosol] + H+ [periplasm] + Octanoate (n-C8:0) [periplasm] -> AMP [cytosol] + H+ [cytosol] + Octanoyl-CoA (n-C8:0CoA) [cytosol] + Diphosphate [cytosol]. Fatty-acid-CoA ligase (octanoate transport via vectoral Co-A coupling), encoded by FadD [STM1818] or YdiD [STM1350]. Rhea 51824, 51825; MetaNetX MNXR99206.
- H2O + Octanoyl-CoA (n-C8:0CoA) -> CoA + H+ + Octanoate (n-C8:0) in the cytosol. Fatty-acid-CoA thioesterase (octanoate), encoded by TesB [STM0464]. Rhea 30143, 30144; MetaNetX MNXR99140.
- D-Glucose 1-phosphate + H+ + UTP -> Diphosphate + UDPglucose in the cytosol. UTP-glucose-1-phosphate uridylyltransferase (irreversible) (EC 2.7.7.9, 2.7.7.64), encoded by GalF [STM2098]. Rhea 19889, 19892; KEGG R00289; MetaNetX MNXR143121.
- H2O + 2 NAD+ + UDPglucose -> 3 H+ + 2 NADH + UDP-D-glucuronate in the cytosol. UDPglucose 6-dehydrogenase (EC 1.1.1.22), encoded by Udg [STM2080]. Rhea 23598, 23599; KEGG R00286; MetaNetX MNXR141783.
- D-Fructose 6-phosphate + L-Glutamine -> D-Glucosamine 6-phosphate + L-Glutamate in the cytosol. Glutamine-fructose-6-phosphate transaminase (EC 2.6.1.16), encoded by GlmS [STM3861]. MetaNetX MNXR100107.
- D-Glucosamine 1-phosphate <-> D-Glucosamine 6-phosphate in the cytosol. Phosphoglucosamine mutase (EC 5.4.2.10), encoded by MrsA [STM3294]. Rhea 23427, 23425; KEGG R02060; MetaNetX MNXR102526.
- D-Glutamate <-> L-Glutamate in the cytosol. Glutamate racemase (EC 5.1.1.3), encoded by MurI [STM4131]. Rhea 12813, 12814; KEGG R00260; MetaNetX MNXR100288.
- DTDP-4-dehydro-6-deoxy-D-glucose + L-Glutamate -> 2-Oxoglutarate + DTDP-4-amino-4,6-dideoxy-D-galactose in the cytosol. DTDP-4-amino-4,6-dideoxy-D-glucose transaminase (EC 2.6.1.59), encoded by WecE [STM3925] or ACJ26781_AT1. Rhea 28633, 28632; KEGG R04438; MetaNetX MNXR104758.
- Acetyl-CoA + DTDP-4-amino-4,6-dideoxy-D-galactose -> CoA + DTDP-4-acetamido-4,6-dideoxy-D-galactose + H+ in the cytosol. DTDP-4-amino-4,6-dideoxy-D-glucose acetyltransferase (EC 2.3.1.210), encoded by WecD [STM3924]. Rhea 34445, 34443; KEGG R10142; MetaNetX MNXR104757.
- H2O + 1D-myo-Inositol 1-phosphate -> Myo-Inositol + Phosphate in the cytosol. Myo-inositol 1-phosphatase (EC 3.1.3.25), encoded by SuhB [STM2546]. Rhea 27670, 27671; KEGG R01185; MetaNetX MNXR101570.
- H2O + Undecaprenyl diphosphate -> H+ + Phosphate + Undecaprenyl phosphate in the cytosol. Undecaprenyl-diphosphatase, encoded by PgpB [STM1710] or YbjG [STM0865] or BacA [STM3205]. Rhea 17069, 17070; MetaNetX MNXR105042.
- UDP-N-acetyl-D-glucosamine + Undecaprenyl phosphate -> UMP + Undecaprenyl diphospho N-acetyl-glucosamine in the cytosol. UDP-N-acetylglucosamine:undecaprenylphosphate N-acetylglucosamine -1-phosphate transferase, encoded by Rfe [STM3918] or 1382510_3_03451. MetaNetX MNXR95251.
- UDP-N-acetyl-D-mannosaminouronate + Undecaprenyl diphospho N-acetyl-glucosamine -> H+ + UDP + Undecaprenyl-diphospho-N-acetylglucosamine-N-acetylmannosaminuronate in the cytosol. UDP-N-acetyl-D-mannosaminuronic acid transferase (EC 2.4.1.180), encoded by WecG [STM3929]. Rhea 28367, 28369; KEGG R04477; MetaNetX MNXR95274.
- Undecaprenyl phosphate + UDP-N-acetylmuramoyl-L-alanyl-D-glutamyl-meso-2,6-diaminopimeloyl-D-alanyl-D-alanine -> Undecaprenyl-diphospho-N-acetylmuramoyl-L-alanyl-D-glutamyl-meso-2,6-diaminopimeloyl-D-alanyl-D-alanine + UMP in the cytosol. Phospho-N-acetylmuramoyl-pentapeptide-transferase (meso-2,6-diaminopimelate) (EC 2.7.8.13), encoded by MraY [STM0125]. MetaNetX MNXR102373.
- UDP-N-acetyl-D-glucosamine + Undecaprenyl-diphospho-N-acetylmuramoyl-L-alanyl-D-glutamyl-meso-2,6-diaminopimeloyl-D-alanyl-D-alanine -> H+ + Undecaprenyl-diphospho-N-acetylmuramoyl-(N-acetylglucosamine)-L-ala-D-glu-meso-2,6-diaminopimeloyl-D-ala-D-ala + UDP in the cytosol. UDP-N-acetylglucosamine-N-acetylmuramyl-(pentapeptide)pyrophosphoryl-undecaprenol N-acetylglucosamine transferase (EC 2.4.1.227), encoded by MurG [STM0128]. Rhea 31228, 31227; KEGG R05032, R06174; MetaNetX MNXR139325.
- 2 H+ + Undecaprenyl phosphate + UDPgalactose -> Undecaprenyl diphosphate galactose + UMP in the cytosol. Undecaprenol-phosphate galactosephosphotransferase, encoded by RfbP [STM2082]. MetaNetX MNXR143420.
- DTDP-L-rhamnose + Undecaprenyl diphosphate galactose -> DTDP + H+ + Undecaprenyl diphosphate galactose-rhamnose in the cytosol. Rhamnosyl transferase, encoded by RfbN [STM2085]. MetaNetX MNXR143421.
- GDP-D-mannose + Undecaprenyl diphosphate galactose-rhamnose -> GDP + H+ + Undecaprenyl diphosphate galactose-rhamnose-mannose in the cytosol. Mannosyl transferase, encoded by RfbU [STM2086]. MetaNetX MNXR102186.
- CDP-abequose + Undecaprenyl diphosphate galactose-rhamnose-mannose -> CDP + H+ + Undecaprenyl diphosphate galactose-rhamnose-mannose-abequose in the cytosol. Abequosyl transferase, encoded by RfbV [STM2087]. MetaNetX MNXR102108.
- Acetyl-CoA + Undecaprenyl diphosphate galactose-rhamnose-mannose-abequose -> CoA + Undecaprenyl diphosphate galactose-rhamnose-mannose-abequose-acetyl in the cytosol. O-antigen Acetyl-Transferase, encoded by OafA [STM2232]. MetaNetX MNXR102103.
- GDP-D-mannose + Undecaprenyl diphosphate galactose-rhamnose -> GDP + H+ + Undecaprenyl diphosphate galactose-rhamnose-mannose min in the cytosol. Mannosyl transferase min, encoded by RfbU [STM2086].
- Undecaprenyl phosphate + Uridine 5''-diphospho-{beta}-4-deoxy-4-amino-L-arabinose -> Undecaprenyl phosphate-4-amino-4-deoxy-L-arabinose + UDP in the cytosol. Undecaprenyl phosphate 4-amino-4-deoxy L-arabinose synthase, encoded by PmrF [STM2298]. MetaNetX MNXR105134.
- CTP + D-Glucose 1-phosphate + H+ -> CDP-glucose + Diphosphate in the cytosol. Alpha-D-glucose cytidylyltransferase (EC 2.7.7.33), encoded by RfbF [STM2092]. KEGG R00956; MetaNetX MNXR99842.
- CDP-glucose -> CDP-4-dehydro-6-deoxy-D-glucose + H2O in the cytosol. CDP glucose 4 6 dehydratase (EC 4.2.1.45), encoded by RfbG [STM2091]. KEGG R02426; MetaNetX MNXR96556.
- CDP-4-dehydro-6-deoxy-D-glucose + H+ + NADH -> CDP-4-dehydro-3-6-dideoxy-D-glucose + H2O + NAD+ in the cytosol. CDP 4 dehydro 6 deoxyglucose reductase, encoded by RfbH [STM2090] or RfbI [STM2093]. MetaNetX MNXR96546.
- CDP-4-dehydro-3-6-dideoxy-D-glucose + H+ + NADH -> CDP-abequose + NAD+ in the cytosol. CDP abequose synthase, encoded by RfbJ [STM2089]. MetaNetX MNXR96547.
- UDPgalactose -> UDP-D-galacto-1,4-furanose in the cytosol. UDPgalactopyranose mutase (EC 5.4.99.9), encoded by AFW04770_AT1 or ABL63460_AT1 or AFW04836_AT1. Rhea 24135, 24134; KEGG R00505; MetaNetX MNXR105058.
- Two linked disacharide pentapeptide murein units (uncrosslinked, middle of chain) <-> 2 Membrane murein mixture in the periplasm. Peptido ST formation reaction, no gene assigned. MetaNetX MNXR105299.
- 25 Undecaprenyl diphosphate galactose-rhamnose-mannose-abequose -> OA ST + 24 H+ + 24 Undecaprenyl diphosphate in the periplasm. O-antigen 4 polymerase with long chain, encoded by Rfc [STM1332] and WzzB [STM2079]. MetaNetX MNXR102091. Closed in the default model.
- OA ST [periplasm] + Core oligosaccharide lipid A [periplasm] -> Membrane LPS mixture [extracellular space] + H+ [periplasm] + Undecaprenyl diphosphate [periplasm]. O-antigen ligase, encoded by RfaL [STM3713]. MetaNetX MNXR102109.
- H2O + Undecaprenyl diphosphate -> H+ + Phosphate + Undecaprenyl phosphate in the periplasm. Undecaprenyl-diphosphatase (periplasm), encoded by YbjG [STM0865] or PgpB [STM1710] or BacA [STM3205]. Rhea 17069, 17070; MetaNetX MNXR105042.
- 25 Undecaprenyl diphosphate galactose-rhamnose-mannose-abequose-acetyl -> OA ST + 24 H+ + 24 Undecaprenyl diphosphate in the periplasm. O-antigen 5 polymerase with long chain, encoded by Rfc [STM1332] and WzzB [STM2079]. MetaNetX MNXR102093.
- 100 Undecaprenyl diphosphate galactose-rhamnose-mannose-abequose -> OA ST + 99 H+ + 99 Undecaprenyl diphosphate in the periplasm. O-antigen 4 polymerase with very long chain, encoded by Rfc [STM1332] and FepE [STM0589]. MetaNetX MNXR102092. Closed in the default model.
- 100 Undecaprenyl diphosphate galactose-rhamnose-mannose-abequose-acetyl -> OA ST + 99 H+ + 99 Undecaprenyl diphosphate in the periplasm. O-antigen 5 polymerase with very long chain, encoded by Rfc [STM1332] and FepE [STM0589]. MetaNetX MNXR102094.
- 25 Undecaprenyl diphosphate galactose-rhamnose-mannose min -> OA STmin + 24 H+ + 24 Undecaprenyl diphosphate in the periplasm. O-antigen 4 polymerase with long chain min, encoded by Rfc [STM1332] and WzzB [STM2079].
- OA STmin [periplasm] + Core-oligosaccharide-lipid-A min [periplasm] -> Membrane LPS mixture min [extracellular space] + H+ [periplasm] + Undecaprenyl diphosphate [periplasm]. O-antigen ligase min, encoded by RfaL [STM3713].
- 100 Undecaprenyl diphosphate galactose-rhamnose-mannose min -> OA STmin + 99 H+ + 99 Undecaprenyl diphosphate in the periplasm. O-antigen 4 polymerase with very long chain min, encoded by Rfc [STM1332] and FepE [STM0589].
- Acetoacetyl-ACP + H+ + NADPH <-> (3R)-3-Hydroxyacyl-[acyl-carrier protein] + NADP+ in the cytosol. 3-oxoacyl-[acyl-carrier-protein] reductase (n-C4:0) (EC 1.1.1.100), encoded by FabG [STM1195]. MetaNetX MNXR94950.
- (3R)-3-Hydroxyacyl-[acyl-carrier protein] -> But-2-enoyl-[acyl-carrier protein] + H2O in the cytosol. 3-hydroxyacyl-[acyl-carrier-protein] dehydratase (n-C4:0) (EC 4.2.1.58), encoded by FabA [STM1067] or FabZ [STM0227]. MetaNetX MNXR94885.
- But-2-enoyl-[acyl-carrier protein] + H+ + NADH -> Butyryl-ACP (n-C4:0ACP) + NAD+ in the cytosol. Enoyl-[acyl-carrier-protein] reductase (NADH) (n-C4:0) (EC 2.3.1.-), encoded by FabI [STM1700]. MetaNetX MNXR97863.
- Butyryl-ACP (n-C4:0ACP) + H+ + Malonyl-[acyl-carrier protein] -> 3-Oxohexanoyl-[acyl-carrier protein] + Acyl carrier protein + CO2 in the cytosol. 3-oxoacyl-[acyl-carrier-protein] synthase (n-C6:0) (EC 2.3.1.86), encoded by FabB [STM2378] or FabF [STM1197]. MetaNetX MNXR94963.
- 3-Oxohexanoyl-[acyl-carrier protein] + H+ + NADPH <-> (R)-3-Hydroxyhexanoyl-[acyl-carrier protein] + NADP+ in the cytosol. 3-oxoacyl-[acyl-carrier-protein] reductase (n-C6:0) (EC 2.3.1.86, 2.3.1.-, 2.3.1.85, 1.1.1.100), encoded by FabG [STM1195]. KEGG R04953; MetaNetX MNXR94952.
- (R)-3-Hydroxyhexanoyl-[acyl-carrier protein] -> H2O + Trans-Hex-2-enoyl-[acyl-carrier protein] in the cytosol. 3-hydroxyacyl-[acyl-carrier-protein] dehydratase (n-C6:0) (EC 2.3.1.85, 4.2.1.58, 2.3.1.86, 4.2.1.59, 2.3.1.-), encoded by FabA [STM1067] or FabZ [STM0227]. KEGG R04954; MetaNetX MNXR94887.
- H+ + NADH + Trans-Hex-2-enoyl-[acyl-carrier protein] -> Hexanoyl-ACP (n-C6:0ACP) + NAD+ in the cytosol. Enoyl-[acyl-carrier-protein] reductase (NADH) (n-C6:0) (EC 2.3.1.-), encoded by FabI [STM1700]. MetaNetX MNXR97865.
- H+ + Hexanoyl-ACP (n-C6:0ACP) + Malonyl-[acyl-carrier protein] -> 3-Oxooctanoyl-[acyl-carrier protein] + Acyl carrier protein + CO2 in the cytosol. 3-oxoacyl-[acyl-carrier-protein] synthase (n-C8:0) (EC 2.3.1.86), encoded by FabB [STM2378] or FabF [STM1197]. MetaNetX MNXR94964.
- 3-Oxooctanoyl-[acyl-carrier protein] + H+ + NADPH <-> (R)-3-Hydroxyoctanoyl-[acyl-carrier protein] + NADP+ in the cytosol. 3-oxoacyl-[acyl-carrier-protein] reductase (n-C8:0) (EC 2.3.1.86, 2.3.1.-, 2.3.1.85, 1.1.1.100), encoded by FabG [STM1195]. KEGG R04536; MetaNetX MNXR94953.
- (R)-3-Hydroxyoctanoyl-[acyl-carrier protein] -> H2O + Trans-Oct-2-enoyl-[acyl-carrier protein] in the cytosol. 3-hydroxyacyl-[acyl-carrier-protein] dehydratase (n-C8:0) (EC 2.3.1.85, 4.2.1.58, 2.3.1.86, 4.2.1.61, 4.2.1.59, 2.3.1.-), encoded by FabA [STM1067] or FabZ [STM0227]. KEGG R04537; MetaNetX MNXR94888.
- H+ + NADH + Trans-Oct-2-enoyl-[acyl-carrier protein] -> NAD+ + Octanoyl-ACP (n-C8:0ACP) in the cytosol. Enoyl-[acyl-carrier-protein] reductase (NADH) (n-C8:0) (EC 2.3.1.-), encoded by FabI [STM1700]. MetaNetX MNXR97867.
- H+ + NADPH + Trans-Oct-2-enoyl-[acyl-carrier protein] -> NADP+ + Octanoyl-ACP (n-C8:0ACP) in the cytosol. Enoyl-[acyl-carrier-protein] reductase (NADPH) (n-C8:0) (EC 2.3.1.86), encoded by FabI [STM1700]. MetaNetX MNXR97868.
- H+ + NADPH + Trans-Hex-2-enoyl-[acyl-carrier protein] -> Hexanoyl-ACP (n-C6:0ACP) + NADP+ in the cytosol. Enoyl-[acyl-carrier-protein] reductase (NADPH) (n-C6:0) (EC 2.3.1.86), encoded by FabI [STM1700]. MetaNetX MNXR97866.
- But-2-enoyl-[acyl-carrier protein] + H+ + NADPH -> Butyryl-ACP (n-C4:0ACP) + NADP+ in the cytosol. Enoyl-[acyl-carrier-protein] reductase (NADPH) (n-C4:0) (EC 2.3.1.86), encoded by FabI [STM1700]. MetaNetX MNXR97864.
- 2 D-Alanine + ATP -> ADP + D-Alanyl-D-alanine + H+ + Phosphate in the cytosol. D-alanine-D-alanine ligase (reversible) (EC 6.3.2.4), encoded by DdlA [STM0380] or DdlB [STM0130]. Rhea 11226, 11224; KEGG R01150; MetaNetX MNXR95678.
- D-Alanyl-D-alanine + ATP + UDP-N-acetylmuramoyl-L-alanyl-D-gamma-glutamyl-meso-2,6-diaminopimelate -> ADP + H+ + Phosphate + UDP-N-acetylmuramoyl-L-alanyl-D-glutamyl-meso-2,6-diaminopimeloyl-D-alanyl-D-alanine in the cytosol. UDP-N-acetylmuramoyl-L-alanyl-D-glutamyl-meso-2,6-diaminopimeloyl-D-alanyl-D-alanine synthetase (EC 6.3.2.10), encoded by MurF [STM0124]. MetaNetX MNXR105094.
- Acetyl-CoA + D-Glucosamine 1-phosphate -> N-Acetyl-D-glucosamine 1-phosphate + CoA + H+ in the cytosol. Glucosamine-1-phosphate N-acetyltransferase (EC 2.3.1.4, 2.3.1.157), encoded by GlmU [STM3862]. MetaNetX MNXR99841.
- N-Acetyl-D-glucosamine 1-phosphate + H+ + UTP -> Diphosphate + UDP-N-acetyl-D-glucosamine in the cytosol. UDP-N-acetylglucosamine diphosphorylase (EC 2.7.7.23), encoded by GlmU [STM3862]. MetaNetX MNXR105033.
- UDP-N-acetyl-D-glucosamine <-> UDP-N-acetyl-D-mannosamine in the cytosol. UDP-N-acetylglucosamine 2-epimerase (EC 5.1.3.14), encoded by AFW04678_AT1 or AFW04679_AT1 or AFW04683_AT1. Rhea 17214, 17215; KEGG R00420; MetaNetX MNXR141025.
- H2O + 2 NAD+ + UDP-N-acetyl-D-mannosamine -> 3 H+ + 2 NADH + UDP-N-acetyl-D-mannosaminouronate in the cytosol. UDP-N-acetyl-D-mannosamine oxidoreductase (EC 1.1.1.336), encoded by WecC [STM3921]. Rhea 25782, 25780; KEGG R03317; MetaNetX MNXR141283.
- Phosphoenolpyruvate + UDP-N-acetyl-D-glucosamine -> Phosphate + UDP-N-acetyl-3-O-(1-carboxyvinyl)-D-glucosamine in the cytosol. UDP-N-acetylglucosamine 1-carboxyvinyltransferase (EC 2.5.1.7), encoded by MurA [STM3307]. Rhea 18681, 18682; KEGG R00660; MetaNetX MNXR105032.
- H+ + NADPH + UDP-N-acetyl-3-O-(1-carboxyvinyl)-D-glucosamine -> NADP+ + UDP-N-acetylmuramate in the cytosol. UDP-N-acetylenolpyruvoylglucosamine reductase (EC 1.3.1.98), encoded by MurB [STM4137]. Rhea 12251, 12250; KEGG R03192; MetaNetX MNXR141027.
- L-Alanine + ATP + UDP-N-acetylmuramate -> ADP + H+ + Phosphate + UDP-N-acetylmuramoyl-L-alanine in the cytosol. UDP-N-acetylmuramoyl-L-alanine synthetase (EC 6.3.2.8), encoded by MurC [STM0129]. Rhea 23372, 23374; KEGG R03193; MetaNetX MNXR141024.
- ATP + D-Glutamate + UDP-N-acetylmuramoyl-L-alanine -> ADP + H+ + Phosphate + UDP-N-acetylmuramoyl-L-alanyl-D-glutamate in the cytosol. UDP-N-acetylmuramoyl-L-alanyl-D-glutamate synthetase (EC 6.3.2.9), encoded by MurD [STM0126]. Rhea 16430, 16429; KEGG R02783; MetaNetX MNXR105038.
- Meso-2,6-Diaminoheptanedioate + ATP + UDP-N-acetylmuramoyl-L-alanyl-D-glutamate -> ADP + H+ + Phosphate + UDP-N-acetylmuramoyl-L-alanyl-D-gamma-glutamyl-meso-2,6-diaminopimelate in the cytosol. UDP-N-acetylmuramoyl-L-alanyl-D-glutamyl-meso-2,6-diaminopimelate synthetase (EC 6.3.2.13), encoded by MurE [STM0123]. MetaNetX MNXR105013.
- DTTP + D-Glucose 1-phosphate + H+ -> DTDPglucose + Diphosphate in the cytosol. Glucose-1-phosphate thymidylyltransferase (EC 2.7.7.24), encoded by SRR1753675_02213 or RfbA [STM2095] or AFW04730_AT1 or ACJ26779_AT1 or fig_1243604_3_peg_718. Rhea 15226, 15227; KEGG R02328; MetaNetX MNXR99846.
- DTDPglucose -> DTDP-4-dehydro-6-deoxy-D-glucose + H2O in the cytosol. DTDPglucose 4,6-dehydratase (EC 4.2.1.46), encoded by RfbB [STM2097]. Rhea 17221, 17222; KEGG R06513; MetaNetX MNXR104761.
- DTDP-4-dehydro-6-deoxy-D-glucose -> DTDP-4-dehydro-6-deoxy-L-mannose in the cytosol. DTDP-4-dehydrorhamnose 3,5-epimerase (EC 5.1.3.13), encoded by SRR1753639_01377 or RfbC [STM2094] or AFW04778_AT1 or ADI77016_AT1 or AFW04840_AT1 or AFW04880_AT1. Rhea 16970, 16969; KEGG R06514; MetaNetX MNXR104759.
- DTDP-4-dehydro-6-deoxy-L-mannose + H+ + NADPH -> DTDP-L-rhamnose + NADP+ in the cytosol. DTDP-4-dehydrorhamnose reductase (EC 1.1.1.133), encoded by RfbD [STM2096]. Rhea 21796, 21797; KEGG R02777; MetaNetX MNXR104760.
- GDP-4-dehydro-6-deoxy-D-mannose -> GDP-4-oxo-L-fucose in the cytosol. GDP-4-dehydro-6-deoxy-D-mannose epimerase (EC 5), encoded by AFW04722_AT1 or SRR1753643_01857. MetaNetX MNXR100087.
- GDP-4-oxo-L-fucose + H+ + NADPH -> GDP-L-fucose + NADP+ in the cytosol. GDP-4-oxo-L-fucose reductase (EC 1.1.1.271), encoded by AFW04722_AT1 or SRR1753643_01857. MetaNetX MNXR100393.
- GDP-D-mannose + H2O -> GDP + H+ + D-Mannose in the cytosol. GDP-mannose mannosyl hydrolase, encoded by AFW04797_AT1 or AFW04700_AT1. Rhea 28102, 28104; MetaNetX MNXR100091.
- GDP-D-mannose + H2O -> GMP + 2 H+ + D-Mannose 1-phosphate in the cytosol. GDP-mannose phyrophosphatase (EC 3.6.1.-, 3.6.1.21), encoded by YffH [STM2477]. Rhea 27981, 27980; KEGG R00881; MetaNetX MNXR100092.
- GDP + H+ + D-Mannose 1-phosphate -> GDP-D-mannose + Phosphate in the cytosol. Mannose-1-phosphate guanylyltransferase (GDP) (EC 2.7.7.22), encoded by None [STM2105_S] or RfbM [STM2084]. Rhea 12906, 12908; KEGG R00883; MetaNetX MNXR101376.
- GDP-D-mannose -> GDP-4-dehydro-6-deoxy-D-mannose + H2O in the cytosol. GDP-D-mannose dehydratase (EC 4.2.1.47), encoded by SRR1753643_01856. Rhea 23823, 23822; KEGG R00888; MetaNetX MNXR100377.